Distinctive clinical presentation and pathogenic specificities of anti-AK5 encephalitis
Distinctive clinical presentation and pathogenic specificities of anti-AK5 encephalitis. Sergio Muñiz-Castrillo, et al. Brain. 2021 Sep;144(9):2709-2721. PMC8557339, F4

Network of upregulated CSF proteins in anti-AK5 limbic encephalitis compared to anti-LGI1/CASPR2 patients. The two more relevant pathways are highlighted: positive regulation of protein insertion into the mitochondrial membrane involved in apoptotic signalling pathway is coloured in red, while immune system process pathway is coloured in blue. Colour-coded lines indicate an association between two proteins: red, gene fusion; blue, gene co-occurrence; green, genome neighbourhood; black, co-expression; purple, biochemical or genetic experimental data; yellow, text mining; and light blue, known association in curated databases. C1R = complement 1; C4A = complement c4-a; C4B = complement c4-b; CA3 = carbonic anhydrase 3; CAPG = macrophage-capping protein; CD209 = CD 209 antigen; CD300C = CMRF35-like molecule 6; CSF3 = granulocyte colony-stimulating factor; FAM3B = protein FAM3B; GFAP = glial fibrillary acidic protein; GRN = progranulin; HAVCR2 = hepatitis A virus cellular receptor 2; ISG15 = ubiquitin-like protein 15; LYZ = lysozyme C; MB = myoglobin; MRC1 = macrophage mannose receptor 1; PEBP1 = phosphatidylethanolamine-binding protein 1; PGAM1 = phosphoglycerate mutase 1; PPIA = peptidyl-prolyl cis-trans isomerase A; PSME1 = proteasome activator complex subunit 1; S100A4 = protein S100-A4; SFN = protein 14-3-3 sigma; SLAMF7 = SLAM family member 7; UBE2I = SUMO-conjugating enzyme UBC9; UFC1 = ubiquitin-fold modifier-conjugation enzyme 1; YWHAB = protein 14-3-3 beta/alpha; YWHAE = protein 14-3-3 epsilon; YWHAG = protein 14-3-3 gamma; YWHAH = protein 14-3-3 eta; YWHAQ = protein 14-3-3 theta; YWHAZ = protein 14-3-3 zeta/delta.

Automatic matches of the figure's words to Homo sapiens gene names (unchecked): LYZ, GRN, PSME1, GFAP, MRC1, ISG15, CD209, SFN, YWHAQ, CSF3, UFC1, S100A4, YWHAG, CD300C, YWHAB, YWHAH, YWHAZ, YWHAE, CAPG, FAM3B, PEBP1, C4B, PGAM1, MB, HAVCR2, SLAMF7, C4A, PPIA, C1R, CA3
